Pathway: phosphatidylethanolamine biosynthesis
Organism: Xanthomonas euvesicatoria pv. vesicatoria (strain 85-10) (Xanthomonas campestris pv. vesicatoria)

Class: Phospholipid metabolism

Sub-pathway: phosphatidylethanolamine from CDP-diacylglycerol
Step 2 of 2: Phosphatidylserine decarboxylase proenzyme, gene psd (XCV2880), UniProt Q3BRK2, EC 4.1.1.65
  a 1,2-diacyl-sn-glycero-3-phospho-L-serine + H(+) = a 1,2-diacyl-sn-glycero-3-phosphoethanolamine + CO2 [RHEA:20828]
  Cofactors: pyruvate
  Location: Cell membrane; Peripheral membrane protein
  Evidence for the pathway: by sequence model
